# N1a-N1b:*-C5a:C1c-C1c; O6a-O7a:*-C1a:C6a-C7a
KEGG reaction class RC03030 (atom-type changes at the reaction centre, the different atoms and the matched atoms)

Substrate-product pairs:
- Protein C-terminal S-farnesyl-L-cysteine methyl ester / Farnesylcysteine

Reactions:
- Protein C-terminal S-farnesyl-L-cysteine methyl ester <=> Farnesylcysteine (R09847)
